Gene cluster studied by experiment.
Organism: Neorhodopirellula lusitana
Genome: NZ_CAWLDM010000001.1, 2673596-2721482
Loci: 
Evidence: RNA-seq, differential gene expression, HPAEC-PAD, SDS-PAGE, para-hydroxybenzoic acid (PAHBAH) assay, reducing-sugar assay, Carbohydrate Polyacrylamide Gel Electrophoresis (C-PAGE), enzyme activity assay 
PMID: 39738071

Genes in order:

ACI5KW_RS09655, 1-2529 (-): CAZyme, GH95
ACI5KW_RS09660, 3308-3802 (+): signal transduction protein, Sigma70_r2,Sigma70_r4_2
ACI5KW_RS09665, 3807-6482 (+): signal transduction protein, FecR
ACI5KW_RS09670, 6674-9727 (+): CAZyme, CBM32
ACI5KW_RS09675, 9827-11104 (+): alginate lyase family protein
ACI5KW_RS09680, 11435-12976 (-): sulfatase family protein
ACI5KW_RS09685, 13249-14727 (-): sulfatase
ACI5KW_RS09690, 15068-16879 (-): CAZyme, GH29
ACI5KW_RS09695, 16967-17116 (+): hypothetical protein
ACI5KW_RS09700, 17132-20470 (-): CAZyme, CE12
ACI5KW_RS09705, 21331-22050 (+): 3-keto-disaccharide hydrolase
ACI5KW_RS09710, 22207-23685 (+): Gfo/Idh/MocA family protein
ACI5KW_RS09715, 23813-25465 (-): CAZyme, GH29
ACI5KW_RS09720, 25715-27403 (-): hypothetical protein
ACI5KW_RS09725, 27493-29862 (-): CAZyme, CE6
ACI5KW_RS09730, 30078-33032 (-): CAZyme, GH141
ACI5KW_RS09735, 33733-35526 (+): CAZyme, GH29
ACI5KW_RS09740, 36072-37985 (+): sensor histidine kinase
ACI5KW_RS09745, 37982-38662 (+): transcription factor, GerE,DBD-SUPERFAMILY + 0039939
ACI5KW_RS09750, 39012-40349 (-): chromosome condensation protein
ACI5KW_RS09755, 40799-42238 (+): DUF1598 domain-containing protein
ACI5KW_RS09760, 42689-44668 (-): transporter, TC 3.A.1.201.8
ACI5KW_RS09765, 44937-46331 (-): hypothetical protein
ACI5KW_RS09770, 46328-47887 (-): hypothetical protein

Together, these records describe fucoidan degradation locus of Neorhodopirellula lusitana (PUL0780).